Pathway figure: Hypothetical mechanisms underlying differential mGluR I modulation of eEPSC and sEPSC in MNTB
Paper: Mechanisms Underlying Enhancement of Spontaneous Glutamate Release by Group I mGluRs at a Central Auditory Synapse. Kang Peng, et al. J Neurosci. 2020 Sep 9;40(37):7027-7042. PMC7480245, F9

Caption: Hypothetical mechanisms underlying differential mGluR I modulation of eEPSC and sEPSC in MNTB. For evoked glutamatergic transmission, demonstrated that activation of postsynaptic mGluR1 in rat MNTB neurons produces retrograde signaling molecules, which lead to the activation of CB1R1s. CB1Rs reduce evoked glutamate release potentially via inhibition of presynaptic Ca2+ current. Our current study demonstrated that for spontaneous glutamatergic transmission, presynaptic mGluR5, and likely mGluR1 too, depolarize the membrane of calyx of Held and enhance INaP. We propose that this signaling pathway targets the spontaneous glutamate vesicle pool and facilitates its release via an increase of the stochastic opening probability of presynaptic CaV channels that may be different from those mediating the evoked glutamate release.
